pristanal (Homo sapiens): relations recorded in Recon X
Pathway Commons derived these pairs by rule from the database's reactions. Any PMIDs belong to those reactions, and may not test the pair.

pristanal is produced from 2-hydroxyphytanoyl-CoA(4-) [PMID 10468558]; pristanate [PMID 9662422, 11356164].
pristanal is used to produce pristanate [PMID 9133646, 9662422, 11306053, 11341778, 11356164, 17510064 and 1 more]; pristanic acid [PMID 8528251, 11591435].
pristanal reacts with formyl-CoA(4-) [PMID 10468558].